Pathway figure: The Complete Genome Sequence of the Pathogenic Intestinal Spirochete Brachyspira pilosicoli and Comparison with Other Brachyspira Genomes
Paper: The Complete Genome Sequence of the Pathogenic Intestinal Spirochete Brachyspira pilosicoli and Comparison with Other Brachyspira Genomes. Phatthanaphong Wanchanthuek, et al. PLoS One. 2010;5(7):e11455. PMC2897892, F10

Caption: . Central metabolic pathway construction for B. pilosicoli 95/1000.
